# 2-Amino-4-nitrotoluene + 3 NADH + 3 H+ <=> 2,4-Diaminotoluene + 3 NAD+ + 2 H2O
KEGG reaction R09230

Equation
2-Amino-4-nitrotoluene + 3 NADH + 3 H+ <=> 2,4-Diaminotoluene + 3 NAD+ + 2 H2O

Compounds
* H2O (C00001, H2O)
* NAD+ (C00003, C21H28N7O14P2)
* NADH (C00004, C21H29N7O14P2)
* H+ (C00080, H)
* 2,4-Diaminotoluene (C14401, C7H10N2)
* 2-Amino-4-nitrotoluene (C16398, C7H8N2O2)

Substrate-product pairs
* NAD+ / NADH (RC00001)
* 2,4-Diaminotoluene / 2-Amino-4-nitrotoluene (RC01333)

Pathways
* Nitrotoluene degradation (map00633)
* Microbial metabolism in diverse environments (map01120)

Enzymes
* (EC 1.7.1.-)

Comment
* NADH nitroreductase
